Organism: Haemophilus parasuis SH0165
Source: RegPrecise 3
Regulator type: Transcription factor
Regulation mode: repressor
Size: 9 genes in 3 operons
Method: comparative genomics reconstruction; positions are relative to the first gene's start codon

Regulated operons:
Operon HAPS_0395
  Site: TGTACTATTTTAATAGTACA at -52 (score 6.6)
  HAPS_0395: ABC transporter, substrate binding component
Operon trpE-trpG-trpD-trpC-trpB-trpA
  Site: TATACTAGTTTAATAGTACA at -47 (score 6.7)
  trpE (HAPS_1997): Anthranilate synthase, aminase component (EC 4.1.3.27)
  trpG (HAPS_1996): Anthranilate synthase, amidotransferase component (EC 4.1.3.27)
  trpD (HAPS_1995): Anthranilate phosphoribosyltransferase (EC 2.4.2.18)
  trpC (HAPS_1994): Indole-3-glycerol phosphate synthase (EC 4.1.1.48) / Phosphoribosylanthranilate isomerase (EC 5.3.1.24)
  trpB (HAPS_1993): Tryptophan synthase beta chain (EC 4.2.1.20)
  trpA (HAPS_1992): Tryptophan synthase alpha chain (EC 4.2.1.20)
Operon HAPS_1139-HAPS_1138
  Site: TGTACTAGTAAAATAGTATT at -26 (score 5.7)
  HAPS_1139: ABC transporter, inner-membrane component
  HAPS_1138: ABC transporter, ATP-binding protein

Regulon: TrpR regulon
Biological process: Tryptophan biosynthesis
Effector: Tryptophan
Regulator family: TrpR
Regulator locus tag: HAPS_0251
Regulog: TrpR - Pasteurellales
